MNXR181872: aldehyde dehydrogenase [NAD(P)+]

Reaction: NADH (MNXM10) + 2 H(+) (MNXM1) + tetratriacontanoate (MNXM84049) = tetratriacontanal (MNXM84048) + NAD(+) (MNXM8) + H2O (WATER)
Mass and charge balanced.
EC numbers: 1.2.1.5 (aldehyde dehydrogenase [NAD(P)(+)])

The same reaction in each source database:
- ModelSEED rxn36561 (aldehyde dehydrogenase [NAD(P)+]; ALDEHYDE-DEHYDROGENASE-NADORNOP+-RXN.c.metaexp.CPD-7887_CPD-8461_NAD_NADH; ALDH; aldehyde:NAD(P)+ oxidoreductase): H2O + NAD + tetratriacontanal = NADH + 2 H+ + geddate
